Possible Homo sapiens genes, matched automatically to the figure's text: CASP3, APAF1, BID, MDM2, RPRM, CYCS, TSC2, PIDD1, BBC3, RRM2, SIAH1, CD82, BAX, MDM4, TP53, DDB2, TP73, CND, SESN3, PERP, CDK6, EI24, CDK4, FAS, ATM, PTEN, CCND3, ZMAT3, ATR, IGF1

Caption: The p53 signaling pathway targeted by hsa-mir-34a in liver cancer. Genes in the graph are colored by the degree of differential expression from low to high, from red to white to blue, in tumor versus normal tissue. Genes on the pathway that have not been assayed in TCGA data or used in the computation of the PAS are colored gray. hsa-mir-34a is represented by the orange triangle. Gray edges denote gene-gene interactions. Red edges denote miRNA-gene regulatory relationships between hsa-mir-34a and the genes on the pathway as predicted by TargetScan. Solid red edges contain literature support (). The dotted red edge between hsa-mir-34a and SERPINE1 lacks literature support; its family member hsa-mir-34c targets SERPINE1 (). The alternating dotted red edge between hsa-mir-34a and TP73 also lacks literature support as predicted by TargetScan. Rather, TP73 has been found to modulate hsa-mir-34a expression by acting on the hsa-mir-34a promotor ().
Paper: Integrative analysis reveals disrupted pathways regulated by microRNAs in cancer. Gary Wilk, et al. Nucleic Acids Res. 2018 Feb 16;46(3):1089-1101. PMC5814839, F8
Pathway figure: P53 signaling pathway targeted by hsa-mir-34a in liver cancer
